sugar-terminal-phosphatase
Rhea reaction RHEA:16689

Enzyme classification: EC 3.1.3.58, sugar-terminal-phosphatase; EC 3.1.3.9, glucose-6-phosphatase
Equation: D-glucose 6-phosphate + H2O = D-glucose + phosphate
Left side:
- D-glucose 6-phosphate [D-glucopyranose 6-phosphate(2−)]: CHEBI:61548; formula C6H11O9P, charge -2; SMILES O=P([O-])([O-])OC[C@H]1OC(O)[C@H](O)[C@@H](O)[C@@H]1O
- H2O [water]: CHEBI:15377; formula H2O, charge 0; SMILES O
Right side:
- D-glucose [D-glucopyranose]: CHEBI:4167; formula C6H12O6, charge 0; SMILES OC[C@H]1OC(O)[C@H](O)[C@@H](O)[C@@H]1O
- phosphate [hydrogenphosphate]: CHEBI:43474; formula HO4P, charge -2; SMILES O=P([O-])([O-])O
Reaction SMILES (left to right): O=P([O-])([O-])OC[C@H]1OC(O)[C@H](O)[C@@H](O)[C@@H]1O.[H]O[H]>>OC[C@H]1OC(O)[C@H](O)[C@@H](O)[C@@H]1O.O=P([O-])([O-])O
Status: approved, chemically balanced.
Gene Ontology function: GO:0004346 glucose-6-phosphatase activity
Cross-references: EcoCyc RXN66-526; MetaCyc RXN66-526; KEGG R00303
General form of 1 reaction(s):
- alpha-D-glucose 6-phosphate + H2O = alpha-D-glucose + phosphate (RHEA:44904)

Enzymes curated in Swiss-Prot (23 proteins, 13 organisms):
- Arabidopsis thaliana (Mouse-ear cress): SGPP, 2-deoxyglucose-6-phosphatase (Q9ZVJ5; physiological direction left-to-right; experimental; PMID:23179445)
- Homo sapiens (Human): IMPA1, Inositol monophosphatase 1 (P29218; physiological direction left-to-right; experimental; PMID:17068342, PMID:8718889); G6PC1, Glucose-6-phosphatase catalytic subunit 1 (P35575; experimental; PMID:10960498, PMID:12093795, PMID:15542400, PMID:9332655, PMID:9497333); G6PC3, Glucose-6-phosphatase 3 (Q9BUM1; experimental; PMID:12965222); G6PC2, Glucose-6-phosphatase 2 (Q9NQR9; experimental; PMID:14722102)
- Mus musculus (Mouse): Impa1, Inositol monophosphatase 1 (O55023; physiological direction left-to-right; by similarity); G6pc1, Glucose-6-phosphatase catalytic subunit 1 (P35576; experimental; PMID:8407995); G6pc3, Glucose-6-phosphatase 3 (Q6NSQ9; physiological direction left-to-right; experimental; PMID:15661744); G6pc2, Glucose-6-phosphatase 2 (Q9Z186; experimental; PMID:14722102)
- Bos taurus (Bovine): IMPA1, Inositol monophosphatase 1 (P20456; physiological direction left-to-right; by similarity); G6PC3, Glucose-6-phosphatase 3 (Q148G2); G6PC1, Glucose-6-phosphatase catalytic subunit 1 (Q29RU6; by similarity)
- Canis lupus familiaris (Dog) (Canis familiaris): G6PC1, Glucose-6-phosphatase catalytic subunit 1 (O19133; by similarity)
- Danio rerio (Zebrafish) (Brachydanio rerio): g6pc3, Glucose-6-phosphatase 3 (A1A5Z0)
- Felis catus (Cat) (Felis silvestris catus): G6PC1, Glucose-6-phosphatase catalytic subunit 1 (Q19KA1; by similarity)
- Haplochromis nubilus (Blue Victoria mouthbrooder) (Tilapia nubila): g6pc1, Glucose-6-phosphatase catalytic subunit 1 (O42153; by similarity)
- Haplochromis xenognathus (Lake Victoria cichlid) (Ptyochromis xenognathus): g6pc1, Glucose-6-phosphatase catalytic subunit 1 (O42154; by similarity)
- Pongo abelii (Sumatran orangutan) (Pongo pygmaeus abelii): IMPA1, Inositol monophosphatase 1 (Q5R4X0; physiological direction left-to-right; by similarity)
- Rattus norvegicus (Rat): G6pc1, Glucose-6-phosphatase catalytic subunit 1 (P43428; by similarity); Impa1, Inositol monophosphatase 1 (P97697; physiological direction left-to-right; by similarity); G6pc3, Glucose-6-phosphatase 3 (Q6AZ83)
- Sus scrofa (Pig): IMPA1, Inositol monophosphatase 1 (O77591; physiological direction left-to-right; by similarity)
- Xenopus laevis (African clawed frog): impa1, Inositol monophosphatase 1 (P29219; physiological direction left-to-right; by similarity)

Literature: PMID:2993253, PMID:169241, PMID:12965222, PMID:14722102
